Pathway figure: General and gene-specific transforming growth factor (TGF)B signaling in fibroblasts
Paper: Scar wars: is TGFβ the phantom menace in scleroderma?. Andrew Leask. Arthritis Res Ther. 2006;8(4):213-213. PMC1779423, F2
Candidate Homo sapiens genes, from OCR of the figure and alias matching: S100A8, TGFB1, SDC1, EDN1, HRAS, SMAD7, MAPK1, TGFB3, KRAS, SMAD4, SMAD5, MAP2K2, SMAD3, SMAD1, MAPK3, NRAS, SMAD9, TGFB2, SMAD2, MAP2K1, PTK2, SMAD6, EDNRB

Caption: Schematic diagram of general and gene-specific transforming growth factor (TGF)β signaling in fibroblasts. TGFβ binds to the TGFβ type I and type II receptors, activates Smad3, which activates target gene expression by binding the sequence CAGA. This pathway regulates virtually every TGFβ responsive gene in fibroblasts. Conversely, TGFβ can act with endothelin-1 (ET-1), connective tissue growth factor (CTGF) and extra domain A-fibronectin (EDA-FN) via the endothelin receptor A and B (ETA/B) receptors, syndecan 4 and integrins to activate ERK and focal adhesion kinase (FAK), which are required for target gene expression, in a promoter-specific fashion (for details see text).
